Ifi27l2a (MGI:MGI:1924183)
GO-CAM causal activity model. Organism: Mus musculus.

Annotated activities:
- Ifi27l2a acts causally upstream of or within response to virus [PMID 12388728]
- Ifi27l2a has no recorded molecular function [GO_REF:0000015]